50S ribosomal protein L27 (rpmA, PA4567)

Organism: Pseudomonas aeruginosa PAO1
Location: Cytoplasmic
General function: cellular protein metabolic process, translation
Specific function: structural constituent of ribosome